# The Uncharacterized Bacterial Protein-12 (UBP12) Family (TC 9.B.266)

Transporter Classification Database family. Class 9: Incompletely Characterized Transport Systems; subclass 9.B: Putative transport proteins.

The Uncharacterized Bacterial Protein-12 (UBP12) Family

These proteins are fairly small, of about 120 - 200 aas, with 4 - 6 TMSs. The family is small with most members coming from unculturable bacteria.